Curated chemical-gene interactions, Comparative Toxicogenomics Database
Organism: organism not stated

Interactions in context:
- the compound binds to and results in decreased activity of MC1R protein (PMID 19996949)

Compound: Peptides, Cyclic (MeSH D010456)
